Organism: Pseudomonas aeruginosa PAO1
Source: PAMDB

Proteins
conserved hypothetical protein (PA0209)

Metabolites
Dephospho-CoA; Water; Pyrophosphate; Adenine; Acetic acid; Adenosine monophosphate; Hydrogen Ion; Adenosine triphosphate

Pathway: Citrate lyase activation